MNXR196954: reaction in the MetaNetX namespace

Reaction: (2R,6Z)-2-hydroxy-6-(hydroxymethylidene)-2,5-dimethylcyclohex-4-ene-1,3-dione (MNXM1368553) + NAD(P) (MNXM137) + H2O (WATER) = NAD(P)H (MNXM162231) + 2,4-Dihydroxy-3,6-dimethylbenzaldehyde (MNXM164253) + O2 (MNXM735438)
Not balanced or not checked.

The same reaction in each source database:
- ModelSEED rxn40828: O2 + H+ + NADH-P-OR-NOP + 3-methylorcinaldehyde = H2O + NAD-P-OR-NOP + (2R,6Z)-2-hydroxy-6-(hydroxymethylidene)-2,5-dimethylcyclohex-4-ene-1,3-dione
